Inhibition, Chitin synthase 1 leads to Decrease, Cuticular chitin content
Key event relationship 1742, AOP-Wiki
Upstream event: Inhibition, Chitin synthase 1
Downstream event: Decrease, Cuticular chitin content

Taxa (evidence): crustaceans (moderate), insects (moderate)
Life stages: Larvae (high), Juvenile (high), Adult (moderate)
Sex: Unspecific (moderate)

Part of:
- Chitin synthase 1 inhibition leading to mortality (AOP 360)
- Ecdysone receptor antagonism leading to mortality via inhibition of chitin synthase 1 (AOP 606)

Description:
Chitin in the arthropod cuticle is synthesized by the chitin synthase isoform 1 (CHS-1) which spans the plasma membrane on the apical plasma membrane of epithelial cells (Locke and Huie 1979; Binnington 1985; Merzendorfer and Zimoch 2003; Merzendorfer 2006). Since CHS-1 is the enzyme to polymerize chitin from UDP-N-Acetylglucosamine (UDP-GlcNAc) (Merzendorfer 2006), it is solely responsible for the content of chitin in the exoskeleton. Consequently, the inhibition of CHS-1 leads to a decrease in chitin content in the arthropod cuticle.

Biological plausibility:
The process of chitin synthesis in arthropods is well characterized. Although the exact mechanism of the polymerization reaction remains elusive, CHS-1 is known to be the key enzyme in the biosynthesis of chitin and therefore, responsible for the cuticular chitin content (Merzendorfer and Zimoch 2003; Merzendorfer 2006). Therefore, the biological plausibility of this KER can be regarded as high.

Empirical evidence:
Empirical evidence for the occurrence of both KEs, the inhibition of CHS-1 and the decrease in cuticular chitin content exist. For example, the occurrence of chitin synthase inhibition was characterized using cell free crude enzyme preparations in vitro from coleopteran, lepidopteran and dipteran insect species upon treatment with polyoxin B, polyoxin D and nikkomycin Z (Cohen and Casida 1982; Kuwano and Cohen 1984; Cohen and Casida 1990; Zhang and Yan Zhu 2013). The cuticular chitin content was characterized in vivo in Artemia salina or using cultured integumental tissue from lepidopteran and dipteran species after exposure to polyoxin D and nikkomycin Z as well as the phthalimides captan, captafol, and folpet (Gijswijt et al. 1979; Turnbull and Howells 1982; Calcott and Fatig 1984; Gelman and Borkovec 1986; Zhuo et al. 2014). Data from studies with specific stressors assessing both endpoints and therefore supporting dose concordance of the KER are lacking. However, results from studies where CHS-1 was knocked down by RNA interference support temporal concordance of the KER (Arakane et al. 2005, Li et al. 2017, Zhang X. et al. 2010). Given the support for temporal concordance and the lack of studies showing dose concordance, the empirical evidence for this KER was judged as moderate.

Uncertainties and inconsistencies:
The major uncertainty in this KER is the absence of studies which assess both endpoints, the inhibition of the chitin synthase and the decrease in cuticular chitin content after exposure to specific stressors.

Known modulating factors:
CHS is dependent on bivalent ions as cofactor such as Mg2+ or Mn2+ (Merzendorfer 2006). Both low and high levels of Mg2+ inhibited CHS activity in vitro (Zhang and Yan Zhu 2013).

Response-response relationship:
Due to the lack of studies linking the inhibition of CHS-1 to the decrease in cuticular chitin content, it is not possible to describe the nature of the response-response relationship.

Time scale:
Due to the lack of studies assessing the inhibition of CHS-1 and the decrease in cuticular chitin content, it is not possible to make a statement on the timescale of the relationship. However, the expression of CHS-1 peaks at the time of ecdysis (Ampasala et al. 2011; Wang et al. 2012), indicating the highest rate of chitin synthesis at this timepoint. Hence it can be assumed that a decrease in chitin content in the newly synthesized cuticle should become apparent shortly after. In studies where CHS-1 was knocked down, chitin contents were assessed after 3 and 7 days and found to be decreased (Arakane et al. 2005, Li et al. 2017, Zhang X. et al. 2010).

Feedback loops:
Upon knockdown of CHS-1 in the salmon louse Lepeophtheirus salmonis, upregulation of the UDP-GlcNAc pyrophosphorylase (UAP), which catalyzes the conversion of GlcNAc to UDP-GlcNAc, was observed (Braden et al. 2020). The knockdown of UAP also led to upregulation of CHS-1 demonstrating a clear dependence of the two enzymes. Most likely, the upregulation of UAP is a compensatory mechanism with the goal to restore homeostasis in absence of CHS-1. The exact regulation of the feedback, however, remains to be investigated.

Taxonomic applicability:
Taxonomic: Likely, this KER is likely applicable to the whole phylum of arthropods as they all depend on the synthesis of chitin.
Life stage: This KER is applicable for organisms synthesizing chitin in order to grow and develop, namely larval stages of insects and all life stages of crustaceans and arachnids.
Sex: This KER is applicable to all sexes.
Chemical: Substances inducing both, the inhibition of CHS-1 and the decrease in cuticular chitin content are of the family of pyrimidine nucleosides (e.g. polyoxin D, polyoxin B and nikkomycin Z) (Gijswijt et al. 1979; Cohen and Casida 1982; Turnbull and Howells 1982; Calcott and Fatig 1984; Kuwano and Cohen 1984; Cohen and Casida 1990; Zhang and Yan Zhu 2013; Zhuo et al. 2014; Osada 2019). The phthalimide captan was also shown to induce CHS-1 inhibition and a decrease in cuticular chitin content (Cohen and Casida 1982; Gelman and Borkovec 1986). However, studies assessing both endpoints in sequence are lacking.

References:
Ampasala DR, Zheng S, Zhang D, Ladd T, Doucet D, Krell PJ, Retnakaran A, Feng Q. 2011. An epidermis-specific chitin synthase cDNA in Choristoneura fumiferana: Cloning, characterization, developmental and hormonal-regulated expression. Arch Insect Biochem Physiol. 76(2):83–96. doi:10.1002/arch.20404.
Arakane, Y.; Muthukrishnan, S.; Kramer, K. J.; Specht, C. A.; Tomoyasu, Y.; Lorenzen, M. D.; Kanost, M.; Beeman, R. W. The Tribolium Chitin Synthase Genes TcCHS1 and TcCHS2 Are Specialized for Synthesis of Epidermal Cuticle and Midgut Peritrophic Matrix. Insect Mol. Biol. 2005, 14 (5), 453–463. https://doi.org/10.1111/j.1365-2583.2005.00576.x.
Binnington KC. 1985. Ultrastructural changes in the cuticle of the sheep blowfly, Lucilia, induced by certain insecticides and biological inhibitors. Tissue Cell. 17(1):131–140. doi:10.1016/0040-8166(85)90021-7.
Braden L, Michaud D, Igboeli OO, Dondrup M, Hamre L, Dalvin S, Purcell SL, Kongshaug H, Eichner C, Nilsen F, et al. 2020. Identification of critical enzymes in the salmon louse chitin synthesis pathway as revealed by RNA interference-mediated abrogation of infectivity. Int J Parasitol. 50(10–11):873–889. doi:10.1016/j.ijpara.2020.06.007. https://doi.org/10.1016/j.ijpara.2020.06.007.
Calcott PH, Fatig RO. 1984. Inhibition of Chitin metabolism by Avermectin in susceptible Organisms. J Antibiot (Tokyo). 37(3):253–259. doi:10.7164/antibiotics.37.253.
Cohen E, Casida JE. 1982. Properties and inhibition of insect integumental chitin synthetase. Pestic Biochem Physiol. 17(3):301–306. doi:10.1016/0048-3575(82)90141-9.
Cohen E, Casida JE. 1990. Insect and Fungal Chitin Synthetase Activity: Specificity of Lectins as Enhancers and Nucleoside Peptides as Inhibitors. Pestic Biochem Physiol. 37(3):249–253. doi:10.1016/0048-3575(90)90131-K.
Gelman DB, Borkovec AB. 1986. The pharate adult clasper as a tool for measuring chitin synthesis and for identifying new chitin synthesis inhibitors. Comp Biochem Physiol Part C, Comp. 85(1):193–197. doi:10.1016/0742-8413(86)90073-3.
Gijswijt MJ, Deul DH, de Jong BJ. 1979. Inhibition of chitin synthesis by benzoyl-phenylurea insecticides, III. Similarity in action in Pieris brassicae (L.) with Polyoxin D. Pestic Biochem Physiol. 12(1):87–94. doi:10.1016/0048-3575(79)90098-1.
Kuwano E, Cohen E. 1984. The use of a Tribolium chitin synthetase assay in studying the effects of benzimidazoles with a terpene moiety and related compounds. Agric Biol Chem. 48(6):1617–1620. doi:10.1080/00021369.1984.10866362.
Li, T.; Chen, J.; Fan, X.; Chen, W.; Zhang, W. MicroRNA and DsRNA Targeting Chitin Synthase A Reveal a Great Potential for Pest Management of the Hemipteran Insect Nilaparvata Lugens. Pest Manag. Sci. 2017, 73 (7), 1529–1537. https://doi.org/10.1002/ps.4492.
Locke M, Huie P. 1979. Apolysis and the Turnover of Plasmamembrane Plaques during Cuticle formation in an Insect. Tissue Cell. 11(2):277–291. doi:10.1016/0040-8166(79)90042-9.
Merzendorfer H. 2006. Insect chitin synthases: A review. J Comp Physiol B Biochem Syst Environ Physiol. doi:10.1007/s00360-005-0005-3.
Merzendorfer H, Zimoch L. 2003. Chitin metabolism in insects: structure, function and regulation of chitin synthases and chitinases. J Exp Biol. 206(24):4393 LP – 4412. doi:10.1242/jeb.00709. http://jeb.biologists.org/content/206/24/4393.abstract.
Osada H. 2019. Discovery and applications of nucleoside antibiotics beyond polyoxin. J Antibiot (Tokyo). 72(12):855–864. doi:10.1038/s41429-019-0237-1. http://dx.doi.org/10.1038/s41429-019-0237-1.
Turnbull IF, Howells AJ. 1982. Effects of several larvicidal compounds on chitin biosynthesis by isolated larval integuments of the sheep blowfly Lucilia cuprina. Aust J Biol Sci. 35(5):491–504. doi:10.1071/BI9820491.
Wang Y, Fan HW, Huang HJ, Xue J, Wu WJ, Bao YY, Xu HJ, Zhu ZR, Cheng JA, Zhang CX. 2012. Chitin synthase 1 gene and its two alternative splicing variants from two sap-sucking insects, Nilaparvata lugens and Laodelphax striatellus (Hemiptera: Delphacidae). Insect Biochem Mol Biol. 42(9):637–646. doi:10.1016/j.ibmb.2012.04.009. http://dx.doi.org/10.1016/j.ibmb.2012.04.009.
Zhang, X.; Zhang, J.; Zhu, K. Y. Chitosan/Double-Stranded RNA Nanoparticle-Mediated RNA Interference to Silence Chitin Synthase Genes through Larval Feeding in the African Malaria Mosquito (Anopheles Gambiae). Insect Mol. Biol. 2010, 19 (5), 683–693. https://doi.org/10.1111/j.1365-2583.2010.01029.x.
Zhang X, Yan Zhu K. 2013. Biochemical characterization of chitin synthase activity and inhibition in the African malaria mosquito, Anopheles gambiae. Insect Sci. 20(2):158–166. doi:10.1111/j.1744-7917.2012.01568.x.
Zhuo W, Fang Y, Kong L, Li X, Sima Y, Xu S. 2014. Chitin synthase A: A novel epidermal development regulation gene in the larvae of Bombyx mori. Mol Biol Rep. 41(7):4177–4186. doi:10.1007/s11033-014-3288-1.